Organism: Rickettsia conorii (strain ATCC VR-613 / Malish 7)

Member: Glycerol-3-phosphate dehydrogenase [NAD(P)+], gene gpsA (RC0615), UniProt Q92I05, EC 1.1.1.94
  dihydroxyacetone phosphate + NADH + H(+) => sn-glycerol 3-phosphate + NAD(+) [RHEA:11092]
  dihydroxyacetone phosphate + NADPH + H(+) => sn-glycerol 3-phosphate + NADP(+) [RHEA:11096]
  Location: Cytoplasm
  Function: Catalyzes the reduction of the glycolytic intermediate dihydroxyacetone phosphate (DHAP) to sn-glycerol 3-phosphate (G3P), the key precursor for phospholipid synthesis.
  Evidence for the pathway: by sequence model

Pathway: glycerophospholipid metabolism (membrane lipid metabolism) in Rickettsia conorii (strain ATCC VR-613 / Malish 7).
